methionine selenoxide
Mus musculus, Comparative Toxicogenomics Database, MeSH C517785

Methionine selenoxide results in increased expression of mRNA:
- Gpx1 (PMID 16444005)

Methionine selenoxide results in increased expression of protein:
- Gpx1 (PMID 16444005)

Interactions in context:
- CTH protein results in increased metabolism of methionine selenoxide (PMID 16444005)
- [CTH protein results in increased metabolism of methionine selenoxide] which results in increased abundance of methaneselenol (PMID 16444005)
- propargylglycine inhibits the reaction [methionine selenoxide results in increased expression of GPX1 mRNA] (PMID 16444005)
